momilactone-A synthase
EC 1.1.1.295
Class: Oxidoreductases > Acting on the CH-OH group of donors > With NAD+ or NADP+ as acceptor
Systematic name: 3beta-hydroxy-9beta-pimara-7,15-diene-19,6beta-olide:NAD(P)+ oxidoreductase
Also called: momilactone A synthase; OsMAS

[Reaction]
- 3beta-hydroxy-9beta-pimara-7,15-diene-19,6beta-olide + NAD(P)+ = momilactone A + NAD(P)H + H+

[Reactions in KEGG]
- 3beta-Hydroxy-9beta-pimara-7,15-diene-19,6beta-olide + NAD+ <=> Momilactone A + NADH + H+ (R08916)
- 3beta-Hydroxy-9beta-pimara-7,15-diene-19,6beta-olide + NADP+ <=> Momilactone A + NADPH + H+ (R08917)

[Substrates]
- 3beta-hydroxy-9beta-pimara-7,15-diene-19,6beta-olide; NAD+; NADP+

[Products]
- momilactone A; NADH; NADPH; H+

[Pathways]
- Diterpenoid biosynthesis (map00904)
- Biosynthesis of secondary metabolites (map01110)

[Comment]
- The rice phytoalexin momilactone A is a diterpenoid secondary metabolite that is involved in the defense mechanism of the plant. Momilactone A is produced in response to attack by a pathogen through the perception of elicitor signal molecules such as chitin oligosaccharide, or after exposure to UV irradiation. The enzyme, which catalyses the last step in the biosynthesis of momilactone A, can use both NAD+ and NADP+ but activity is higher with NAD+ [1].

[Orthologs]
- momilactone-A synthase (MAS, K13070)

[History]
- EC 1.1.1.295 created 2008

[References]
- Atawong A et al. Biosynthesis of rice phytoalexin: enzymatic conversion of 3beta-hydroxy-9beta-pimara-7,15-dien-19,6beta-olide to momilactone A. Biosci Biotechnol Biochem 66:566-70 (2002) PMID:12005050
- Shimura K et al. Identification of a biosynthetic gene cluster in rice for momilactones. J Biol Chem 282:34013-8 (2007) PMID:17872948
